Compound: 3beta-Hydroxysteroid
KEGG compound C02945

## Properties
Formula: C19H32O
Exact mass: 276.2453
Mol weight: 276.46

## Reactions
Triacylglycerol + 3beta-Hydroxysteroid <=> Diacylglycerol + 3beta-Hydroxysteroid ester (R04055, EC 2.3.1.77)
3beta-Hydroxysteroid + NADP+ <=> 3-Oxosteroid + NADPH + H+ (R12402, EC 1.1.1.270)

## Comment
Generic compound in reaction hierarchy
3alpha-Hydroxysteroid

## Cross-references
PubChem: 5864
NIKKAJI: J2.740.244E
